A mathematical model

Component membrane
  values: V = -92.8493 millivolt, R = 8314.47 joule per kilomole kelvin, T = 310 kelvin, F = 96485.3 coulomb per mole, Cm = 9.5e-05 microF, stim_start = 0.1 second, stim_end = 100000 second, stim_period = 1 second, stim_duration = 0.003 second, stim_amplitude = -3 nanoA
  i_Stim = {stim_amplitude if time >= stim_start and time <= stim_end and time - stim_start - floor((time - stim_start) / stim_period) * stim_period <= stim_duration; otherwise 0}
  d(V)/dtime = (-1) / Cm * (i_Stim + i_K1 + i_to + i_Kr + i_Ks + i_NaK + i_Na + i_b_Na + i_p_Na + i_Ca_L_Na_cyt + i_Ca_L_Na_ds + i_NaCa_cyt + i_NaCa_ds + i_Ca_L_Ca_cyt + i_Ca_L_Ca_ds + i_Ca_L_K_cyt + i_Ca_L_K_ds + i_b_Ca)
Component reversal_potentials
  values: P_kna = 0.03
  E_Na = R * T / F * ln(Na_o / Na_i)
  E_K = R * T / F * ln(K_o / K_i)
  E_Ks = R * T / F * ln((K_o + P_kna * Na_o) / (K_i + P_kna * Na_i))
  E_Ca = 0.5 * R * T / F * ln(Ca_o / Ca_i)
  E_mh = R * T / F * ln((Na_o + 0.12 * K_o) / (Na_i + 0.12 * K_i))
Component time_independent_potassium_current
  values: K_mk1 = 10 millimolar, g_K1 = 0.5 microS
  i_K1 = g_K1 * K_o / (K_o + K_mk1) * (V - E_K) / (1 + exp((V - E_K - 10) * F * 1.25 / (R * T)))
Component rapid_delayed_rectifier_potassium_current
  values: g_Kr1 = 0.0021 microS, g_Kr2 = 0.0013 microS
  i_Kr = (g_Kr1 * xr1 + g_Kr2 * xr2) * 1 / (1 + exp((V + 9) / 22.4)) * (V - E_K)
Component rapid_delayed_rectifier_potassium_current_xr1_gate
  values: xr1 = 1.03e-05
  alpha_xr1 = 50 / (1 + exp((-(V - 5)) / 9))
  beta_xr1 = 0.05 * exp((-(V - 20)) / 15)
  d(xr1)/dtime = alpha_xr1 * (1 - xr1) - beta_xr1 * xr1
Component rapid_delayed_rectifier_potassium_current_xr2_gate
  values: xr2 = 2e-07
  alpha_xr2 = 50 / (1 + exp((-(V - 5)) / 9))
  beta_xr2 = 0.4 * exp(-((V + 30) / 30)^3)
  d(xr2)/dtime = alpha_xr2 * (1 - xr2) - beta_xr2 * xr2
Component slow_delayed_rectifier_potassium_current
  values: g_Ks = 0.0026 microS
  i_Ks = g_Ks * xs^2 * (V - E_Ks)
Component slow_delayed_rectifier_potassium_current_xs_gate
  values: xs = 0.001302
  alpha_xs = 14 / (1 + exp((-(V - 40)) / 9))
  beta_xs = 1 * exp((-V) / 45)
  d(xs)/dtime = alpha_xs * (1 - xs) - beta_xs * xs
Component fast_sodium_current
  values: g_Na = 2.5 microS
  i_Na = g_Na * m^3 * h * (V - E_mh)
Component fast_sodium_current_m_gate
  values: m = 0.0016203, delta_m = 1e-05 millivolt
  E0_m = V + 41
  alpha_m = {2000 if abs(E0_m) < delta_m; otherwise 200 * E0_m / (1 - exp((-0.1) * E0_m))}
  beta_m = 8000 * exp((-0.056) * (V + 66))
  d(m)/dtime = alpha_m * (1 - m) - beta_m * m
Component fast_sodium_current_h_gate
  values: h = 0.994404, shift_h = 0 millivolt
  alpha_h = 20 * exp((-0.125) * (V + 75 - shift_h))
  beta_h = 2000 / (1 + 320 * exp((-0.1) * (V + 75 - shift_h)))
  d(h)/dtime = alpha_h * (1 - h) - beta_h * h
Component persistent_sodium_current
  values: g_pna = 0.004 microS
  i_p_Na = g_pna * 1 / (1 + exp((-(V + 52)) / 8)) * (V - E_Na)
Component sodium_background_current
  values: g_bna = 0.0006 microS
  i_b_Na = g_bna * (V - E_Na)
Component L_type_Ca_channel
  values: P_Ca_L = 0.1 nanoA per millimolar, P_CaK = 0.002, P_CaNa = 0.01, Km_f2 = 100000 millimolar, Km_f2ds = 0.001 millimolar, R_decay = 20 per second, FrICa = 1
  i_Ca_L_Ca_cyt = (1 - FrICa) * 4 * P_Ca_L * d * f * f2 * (V - 50) * F / (R * T) / (1 - exp((-(V - 50)) * F * 2 / (R * T))) * (Ca_i * exp(100 * F / (R * T)) - Ca_o * exp((-(V - 50)) * F * 2 / (R * T)))
  i_Ca_L_K_cyt = (1 - FrICa) * P_CaK * P_Ca_L * d * f * f2 * (V - 50) * F / (R * T) / (1 - exp((-(V - 50)) * F / (R * T))) * (K_i * exp(50 * F / (R * T)) - K_o * exp((-(V - 50)) * F / (R * T)))
  i_Ca_L_Na_cyt = (1 - FrICa) * P_CaNa * P_Ca_L * d * f * f2 * (V - 50) * F / (R * T) / (1 - exp((-(V - 50)) * F / (R * T))) * (Na_i * exp(50 * F / (R * T)) - Na_o * exp((-(V - 50)) * F / (R * T)))
  i_Ca_L_Ca_ds = FrICa * 4 * P_Ca_L * d * f * f2ds * (V - 50) * F / (R * T) / (1 - exp((-(V - 50)) * F * 2 / (R * T))) * (Ca_i * exp(100 * F / (R * T)) - Ca_o * exp((-(V - 50)) * F * 2 / (R * T)))
  i_Ca_L_K_ds = FrICa * P_CaK * P_Ca_L * d * f * f2ds * (V - 50) * F / (R * T) / (1 - exp((-(V - 50)) * F / (R * T))) * (K_i * exp(50 * F / (R * T)) - K_o * exp((-(V - 50)) * F / (R * T)))
  i_Ca_L_Na_ds = FrICa * P_CaNa * P_Ca_L * d * f * f2ds * (V - 50) * F / (R * T) / (1 - exp((-(V - 50)) * F / (R * T))) * (Na_i * exp(50 * F / (R * T)) - Na_o * exp((-(V - 50)) * F / (R * T)))
  i_Ca_L = i_Ca_L_Ca_cyt + i_Ca_L_K_cyt + i_Ca_L_Na_cyt + i_Ca_L_Ca_ds + i_Ca_L_K_ds + i_Ca_L_Na_ds
Component L_type_Ca_channel_d_gate
  values: d = 0, speed_d = 3
  E0_d = V + 24 - 5
  alpha_d = {120 if abs(E0_d) < 0.0001; otherwise 30 * E0_d / (1 - exp((-E0_d) / 4))}
  beta_d = {120 if abs(E0_d) < 0.0001; otherwise 12 * E0_d / (exp(E0_d / 10) - 1)}
  d(d)/dtime = speed_d * (alpha_d * (1 - d) - beta_d * d)
Component L_type_Ca_channel_f_gate
  values: f = 1, speed_f = 0.3, delta_f = 0.0001 millivolt
  E0_f = V + 34
  alpha_f = {25 if abs(E0_f) < delta_f; otherwise 6.25 * E0_f / (exp(E0_f / 4) - 1)}
  beta_f = 12 / (1 + exp((-1) * (V + 34) / 4))
  d(f)/dtime = speed_f * (alpha_f * (1 - f) - beta_f * f)
Component L_type_Ca_channel_f2_gate
  values: f2 = 0.93492
  d(f2)/dtime = 1 - 1 * (Ca_i / (Km_f2 + Ca_i) + f2)
Component L_type_Ca_channel_f2ds_gate
  values: f2ds = 0.965196
  d(f2ds)/dtime = R_decay * (1 - (Ca_ds / (Km_f2ds + Ca_ds) + f2ds))
Component calcium_background_current
  values: g_bca = 0.00025 microS
  i_b_Ca = g_bca * (V - E_Ca)
Component transient_outward_current
  values: g_to = 0.005 microS, g_tos = 0
  i_to = g_to * (g_tos + s * (1 - g_tos)) * r * (V - E_K)
Component transient_outward_current_s_gate
  values: s = 0.994865
  alpha_s = 0.033 * exp((-V) / 17)
  beta_s = 33 / (1 + exp((-0.125) * (V + 10)))
  d(s)/dtime = alpha_s * (1 - s) - beta_s * s
Component transient_outward_current_r_gate
  values: r = 0
  d(r)/dtime = 333 * (1 / (1 + exp((-(V + 4)) / 5)) - r)
Component sodium_potassium_pump
  values: i_NaK_max = 0.7 nanoA, K_mK = 1 millimolar, K_mNa = 40 millimolar
  i_NaK = i_NaK_max * K_o / (K_mK + K_o) * Na_i / (K_mNa + Na_i)
Component sodium_calcium_exchanger
  values: k_NaCa = 0.0005 nanoA, n_NaCa = 3, d_NaCa = 0, gamma = 0.5, FRiNaCa = 0.001
  i_NaCa_cyt = (1 - FRiNaCa) * k_NaCa * (exp(gamma * (n_NaCa - 2) * V * F / (R * T)) * Na_i^n_NaCa * Ca_o - exp((gamma - 1) * (n_NaCa - 2) * V * F / (R * T)) * Na_o^n_NaCa * Ca_i) / ((1 + d_NaCa * (Ca_i * Na_o^n_NaCa + Ca_o * Na_i^n_NaCa)) * (1 + Ca_i / 0.0069))
  i_NaCa_ds = FRiNaCa * k_NaCa * (exp(gamma * (n_NaCa - 2) * V * F / (R * T)) * Na_i^n_NaCa * Ca_o - exp((gamma - 1) * (n_NaCa - 2) * V * F / (R * T)) * Na_o^n_NaCa * Ca_ds) / ((1 + d_NaCa * (Ca_ds * Na_o^n_NaCa + Ca_o * Na_i^n_NaCa)) * (1 + Ca_ds / 0.0069))
  i_NaCa = i_NaCa_cyt + i_NaCa_ds
Component sarcoplasmic_reticulum_calcium_pump
  values: K_cyca = 0.0003 millimolar, K_xcs = 0.4, K_srca = 0.5 millimolar, alpha_up = 0.4 millimolar per second, beta_up = 0.03 millimolar per second
  K_1 = K_cyca * K_xcs / K_srca
  K_2 = Ca_i + Ca_up * K_1 + K_cyca * K_xcs + K_cyca
  i_up = Ca_i / K_2 * alpha_up - Ca_up * K_1 / K_2 * beta_up
Component calcium_translocation
  i_trans = 50 * (Ca_up - Ca_rel)
Component calcium_release
  values: K_leak_rate = 0.05 per second, K_m_rel = 250 per second, K_m_Ca_cyt = 0.0005 millimolar, K_m_Ca_ds = 0.01 millimolar, ActFrac = 0.0042614, ProdFrac = 0.406815
  VoltDep = exp(0.08 * (V - 40))
  CaiReg = Ca_i / (Ca_i + K_m_Ca_cyt)
  CadsReg = Ca_ds / (Ca_ds + K_m_Ca_ds)
  RegBindSite = CaiReg + (1 - CaiReg) * CadsReg
  ActRate = 0 * VoltDep + 500 * RegBindSite^2
  InactRate = 60 + 500 * RegBindSite^2
  SpeedRel = {5 if V < -50; otherwise 1}
  PrecFrac = 1 - ActFrac - ProdFrac
  d(ActFrac)/dtime = PrecFrac * SpeedRel * ActRate - ActFrac * SpeedRel * InactRate
  d(ProdFrac)/dtime = ActFrac * SpeedRel * InactRate - SpeedRel * 1 * ProdFrac
  i_rel = ((ActFrac / (ActFrac + 0.25))^2 * K_m_rel + K_leak_rate) * Ca_rel
Component extracellular_sodium_concentration
  values: Na_o = 140 millimolar
Component intracellular_sodium_concentration
  values: Na_i = 7.33212 millimolar
  d(Na_i)/dtime = (-1) / (1 * V_i * F) * (i_Na + i_p_Na + i_b_Na + 3 * i_NaK + 3 * i_NaCa_cyt + i_Ca_L_Na_cyt + i_Ca_L_Na_ds)
Component extracellular_calcium_concentration
  values: Ca_o = 2 millimolar
Component extracellular_potassium_concentration
  values: K_o = 4 millimolar
Component intracellular_potassium_concentration
  values: K_i = 136.564 millimolar
  d(K_i)/dtime = (-1) / (1 * V_i * F) * (i_K1 + i_Kr + i_Ks + i_Ca_L_K_cyt + i_Ca_L_K_ds + i_to - 2 * i_NaK)
Component intracellular_calcium_concentration
  values: Ca_i = 1.4e-05 millimolar, Ca_ds = 1.88e-05 millimolar, Ca_up = 0.453189 millimolar, Ca_rel = 0.448193 millimolar, Ca_Calmod = 0.0005555 millimolar, Ca_Trop = 0.0003542 millimolar, Calmod = 0.02 millimolar, Trop = 0.05 millimolar, alpha_Calmod = 100000 per millimolar second, beta_Calmod = 50 per second, alpha_Trop = 100000 per millimolar second, beta_Trop = 200 per second, radius = 0.012 micrometre, length = 0.074 micrometre, V_ds_ratio = 0.1, V_rel_ratio = 0.1, V_e_ratio = 0.4, V_up_ratio = 0.01, Kdecay = 10 per second
  V_Cell = 3.14159 * radius^2 * length
  V_i_ratio = 1 - V_e_ratio - V_up_ratio - V_rel_ratio
  V_i = V_Cell * V_i_ratio
  d(Ca_i)/dtime = (-1) / (2 * 1 * V_i * F) * (i_Ca_L_Ca_cyt + i_b_Ca - 2 * i_NaCa_cyt - 2 * i_NaCa_ds) + Ca_ds * V_ds_ratio * Kdecay + i_rel * V_rel_ratio / V_i_ratio - d(Ca_Calmod)/dtime - d(Ca_Trop)/dtime - i_up
  d(Ca_ds)/dtime = (-1) * i_Ca_L_Ca_ds / (2 * 1 * V_ds_ratio * V_i * F) - Ca_ds * Kdecay
  d(Ca_up)/dtime = V_i_ratio / V_up_ratio * i_up - i_trans
  d(Ca_rel)/dtime = V_up_ratio / V_rel_ratio * i_trans - i_rel
  d(Ca_Calmod)/dtime = alpha_Calmod * Ca_i * (Calmod - Ca_Calmod) - beta_Calmod * Ca_Calmod
  d(Ca_Trop)/dtime = alpha_Trop * Ca_i * (Trop - Ca_Trop) - beta_Trop * Ca_Trop

This is Improved guinea-pig ventricular cell model incorporating a diadic space, IKr and IKs, and length- and tension-dependent processes (CellML model, repository ModelEngineering/ExplorerSB).

Publication: PMID 9487284

This version has been curated and unit checked by Penny Noble and is known to run into COR and PCEnv. This variant is parameterised for the BASIC model, excluding acetylcholine dependent modulation and electromechanical processes. This model is also associated with a PCEnv session file.
ABSTRACT: The guinea-pig ventricular cell model, originally developed by Noble et al in 1991, has been greatly extended to include accumulation and depletion of calcium in a diadic space between the sarcolemma and the sarcoplasmic reticulum where, according to contempory understanding, the majority of calcium-induced calcium release is triggered. The calcium in this space is also assumed to play the major role in calcium-induced inactivation of the calcium current. Delayed potassium current equations have been developed to include the rapid (IKr) and slow (IKs) components of the delayed rectifier current based on the data of of Heath and Terrar, along with data from Sanguinetti and Jurkiewicz. Length- and tension-dependent changes in mechanical and electrophysiological processes have been incorporated as described recently by Kohl et al. Drug receptor interactions have started to be developed, using the sodium channel as the first target. The new model has been tested against experimental data on action potential clamp, and on force-interval and duration-interval relations; it has been found to reliably reproduce experimental observations.
The original paper reference is cited below:
Improved guinea-pig ventricular cell model incorporating a diadic space, IKr and IKs, and length- and tension-dependent processes, Denis Noble, Anthony Varghese, Peter Kohl and Penelope Noble, 1998, Can J Cardiol, 14, 123-134. PubMed ID: 9487284